Ortholog: nuclear factor I, invertebrate
KEGG ortholog K09172
Symbol: NFIN

[Functional classification]
  KEGG Orthology (KO) > Brite Hierarchies > Protein families: genetic information processing > Transcription factors
  Transcription factors > Eukaryotic type > Other basic domains > NF-1

[Genes in model organisms]
  Drosophila melanogaster (fruit fly): NfI
  Caenorhabditis elegans (nematode): nfi-1
